HNF4alpha suppression leading to hepatic steatosis
Adverse outcome pathway 59, AOP-Wiki. Short name: HNF4A suppression to steatosis

Events in order:
1. Molecular initiating event: Suppression, HNF4alpha [molecular level]